MNXR144822: Gly-Phe ABC transporters

Reaction: H(+) (MNXM1) [side 1] + ADP (MNXM40333) [side 1] + Gly-Phe (MNXM739791) [side 1] + phosphate (MNXM9) [side 1] = ATP (MNXM3) [side 1] + Gly-Phe (MNXM739791) [side 2] + H2O (WATER) [side 1]
Mass and charge balanced. Transport between compartments.
Compounds:
- H(+) (MNXM1; mnx:PROTON), H, charge 1, SMILES [H+]
- ADP (MNXM40333; chebi:456216), C10H12N5O10P2, charge -3, SMILES NC1=NC=NC2=C1N=CN2[C@@H]1O[C@H](COP(=O)([O-])OP(=O)([O-])[O-])[C@@H](O)[C@H]1O
- Gly-Phe (MNXM739791; seedM:cpd15605)
- phosphate (MNXM9; chebi:43474), HO4P, charge -2, SMILES [H]OP(=O)([O-])[O-]
- ATP (MNXM3; chebi:30616), C10H12N5O13P3, charge -4, SMILES NC1=NC=NC2=C1N=CN2[C@@H]1O[C@H](COP(=O)([O-])OP(=O)([O-])OP(=O)([O-])[O-])[C@@H](O)[C@H]1O
- H2O (WATER; mnx:WATER), H2O, charge 0, SMILES [H]O[H]
EC numbers: 3.A.1.5.-

The same reaction in each source database:
- ModelSEED rxn12850 (Gly-Phe ABC transporters): H2O [inside] + ATP [inside] + Gly-Phe [outside] = ADP [inside] + Phosphate [inside] + H+ [inside] + Gly-Phe [inside]
